Relations of Homo sapiens IFITM5 in Comparative Toxicogenomics Database, through Pathway Commons

IFITM5 is affected by Aflatoxin B2 alpha [PMID 30157460]; Resveratrol [PMID 23557933]; aflatoxin B1 [PMID 30157460]; benzo[a]pyrene [PMID 27901495, 30157460]; cyclosporin A [PMID 27989131].